Reaction: ATP + H2O + Dioleoyl phosphatidylserine <-> ADP + Phosphate + Dioleoyl phosphatidylserine (SABIO-RK)

Homo sapiens: phospholipid-translocating ATPase (EC 7.6.2.1), ATP11A (P98196), Cdc50a (Q8VEK0). Source: Proteomic Analysis and Functional Characterization of P4-ATPase Phospholipid Flippases from Murine Tissues (PMID 30018401).
  - ATP + Dioleoyl phosphatidylserine + H2O => ADP + Phosphate + Dioleoyl phosphatidylserine
  - Dioleoyl phosphatidylserine + H2O + ATP => Phosphate + ADP + Dioleoyl phosphatidylserine
Homo sapiens: phospholipid-translocating ATPase (EC 7.6.2.1), ATP11B (Q9Y2G3), Cdc50a (Q8VEK0). Source: Proteomic Analysis and Functional Characterization of P4-ATPase Phospholipid Flippases from Murine Tissues (PMID 30018401).
  - ATP + H2O + Dioleoyl phosphatidylserine => Dioleoyl phosphatidylserine + ADP + Phosphate
  - ATP + Dioleoyl phosphatidylserine + H2O => Dioleoyl phosphatidylserine + ADP + Phosphate
Mus musculus: phospholipid-translocating ATPase (EC 7.6.2.1), Atp11c (Q9QZW0), Cdc50a (Q8VEK0). Source: Proteomic Analysis and Functional Characterization of P4-ATPase Phospholipid Flippases from Murine Tissues (PMID 30018401).
  - H2O + Dioleoyl phosphatidylserine + ATP => ADP + Phosphate + Dioleoyl phosphatidylserine
  - H2O + Dioleoyl phosphatidylserine + ATP => Dioleoyl phosphatidylserine + Phosphate + ADP